Apc (MGI:MGI:88039)
Organism: Mus musculus
Type: Gene Ontology causal activity model

Annotated activities:
- Apc has beta-catenin binding; input Ctnnb1 [physical interaction: PMID 12874278]
- Apc has beta-catenin binding [direct assay: PMID 10346819]
- Apc has microtubule plus-end binding [direct assay: PMID 18716223]
- Apc acts causally upstream of or within negative regulation of cell population proliferation [genetic interaction, mutant phenotype: PMID 10334197, PMID 10506110, PMID 10535960, PMID 10626800, PMID 10708962, PMID 10716720, PMID 10783317, PMID 10919675, PMID 10969066, PMID 10987272, PMID 11197776, PMID 11245490, PMID 11274413, PMID 11309311, PMID 11381263, PMID 11385109, PMID 11478486, PMID 11533709, PMID 11559569, PMID 11606502, PMID 11731407, PMID 11773073, PMID 11809702, PMID 12370429, PMID 15198980, PMID 15380519, PMID 15550389, PMID 15563600, PMID 15684064, PMID 15958588, PMID 16007074, PMID 16478791, PMID 16638711, PMID 17299058, PMID 17371273, PMID 17377531, PMID 17596282, PMID 17615359, PMID 17671182, PMID 17681179, PMID 17875695, PMID 17893885, PMID 17956267, PMID 17989230, PMID 18056981, PMID 18258607, PMID 18464259, PMID 18485889, PMID 18644872, PMID 18656477, PMID 18719115, PMID 7954428, PMID 8945508, PMID 8978062, PMID 8978063, PMID 9135000, PMID 9159163, PMID 9288104, PMID 9506519, PMID 9515784, PMID 9865728, PMID 9927046]
- Apc acts causally upstream of or within mitotic cytokinesis [sequence orthology: GO_REF:0000008]
- Apc acts causally upstream of or within ammonium homeostasis [mutant phenotype: PMID 16740478]
- Apc acts causally upstream of or within dorsal/ventral pattern formation [mutant phenotype: PMID 12645927]
- Apc acts causally upstream of or within negative regulation of Wnt signaling pathway [genetic interaction, mutant phenotype: PMID 11756652, PMID 15198980, PMID 15550389, PMID 15563600, PMID 16740478, PMID 16887818, PMID 17363566, PMID 18644872]
- Apc acts causally upstream of or within retina development in camera-type eye (results in development of pigmented retinal epithelium) [mutant phenotype: PMID 10982921]
- Apc acts causally upstream of or within metaphase/anaphase transition of mitotic cell cycle (occurs in immature T cell; occurs in thymus) [mutant phenotype: PMID 16025118]
- Apc acts causally upstream of or within T cell differentiation in thymus (occurs in thymus) [mutant phenotype: PMID 16025118]
- Apc acts causally upstream of or within Wnt signaling pathway [direct assay, mutant phenotype: PMID 10346819, PMID 12645927]
- Apc acts causally upstream of or within negative regulation of odontogenesis [mutant phenotype: PMID 17002498]
- Apc acts causally upstream of or within regulation of osteoclast differentiation (occurs in femur) [mutant phenotype: PMID 15802266]
- Apc acts causally upstream of or within positive regulation of cell differentiation (occurs in testis) [mutant phenotype: PMID 16709231]
- Apc acts causally upstream of or within stem cell population maintenance (occurs in bone marrow; acts on population of myeloid lineage restricted progenitor cell) [mutant phenotype: PMID 18725524]
- Apc acts causally upstream of or within positive regulation of cell differentiation (occurs in hematopoietic system) [mutant phenotype: PMID 16709231]
- Apc acts causally upstream of or within mitotic cytokinesis (occurs in small intestine crypt of lieberkuhn) [mutant phenotype: PMID 17893240]
- Apc acts causally upstream of or within regulation of attachment of spindle microtubules to kinetochore [mutant phenotype, sequence orthology: GO_REF:0000008, PMID 17227893]
- Apc acts causally upstream of or within regulation of cell migration [genetic interaction, mutant phenotype: PMID 17377531, PMID 9371501]
- Apc acts causally upstream of or within canonical Wnt signaling pathway (part of negative regulation of apoptotic process) [genetic interaction: PMID 17377531]
- Apc acts causally upstream of or within positive regulation of cell adhesion [mutant phenotype: PMID 16368433]
- Apc acts causally upstream of or within negative regulation of epithelial cell proliferation (occurs in intestine epithelium) [genetic interaction: PMID 14758356]
- Apc acts causally upstream of or within positive regulation of cell division [mutant phenotype: PMID 16950562]
- Apc acts causally upstream of or within positive regulation of cell differentiation (occurs in small intestine) [mutant phenotype: PMID 16709231]
- Apc acts causally upstream of or within regulation of cell differentiation [genetic interaction: PMID 17377531]
- Apc acts causally upstream of or within pattern specification process (occurs in liver lobe) [mutant phenotype: PMID 16740478]
- Apc acts causally upstream of or within hair follicle development (results in development of coat hair follicle) [mutant phenotype: PMID 17002498]
- Apc acts causally upstream of or within regulation of epithelial cell differentiation (occurs in crypt of lieberkuhn) [mutant phenotype: PMID 9771477]
- Apc acts causally upstream of or within axonogenesis (occurs in dorsal root ganglion; occurs in neuron) [mutant phenotype: PMID 15207235]
- Apc acts causally upstream of or within axis specification [mutant phenotype: PMID 12645927]
- Apc acts causally upstream of or within kidney development (results in development of metanephros) [mutant phenotype: PMID 15550389]
- Apc acts causally upstream of or within positive regulation of apoptotic process [mutant phenotype, sequence orthology: GO_REF:0000008, PMID 17227893]
- Apc acts causally upstream of or within axonogenesis (occurs in dorsal root ganglion) [genetic interaction, mutant phenotype: PMID 18716223]
- Apc acts causally upstream of or within negative regulation of canonical Wnt signaling pathway [mutant phenotype, sequence orthology: GO_REF:0000008, PMID 11756652, PMID 15198980, PMID 15563600]
- Apc acts causally upstream of or within mitotic cytokinesis (occurs in epithelial cell; occurs in intestine epithelium) [mutant phenotype: PMID 17570218]
- Apc acts causally upstream of or within anterior/posterior pattern specification [mutant phenotype: PMID 12645927]
- Apc acts causally upstream of or within muscle cell cellular homeostasis (occurs in skeletal muscle tissue) [genetic interaction: PMID 18056981]
- Apc acts causally upstream of or within metaphase/anaphase transition of mitotic cell cycle (occurs in hematopoietic stem cell) [genetic interaction, mutant phenotype: PMID 15767571]
- Apc acts causally upstream of or within negative regulation of apoptotic process [mutant phenotype: PMID 11756652, PMID 16950562]
- Apc acts causally upstream of or within metaphase/anaphase transition of mitotic cell cycle (occurs in small intestine; occurs in epithelial cell) [genetic interaction, mutant phenotype: PMID 15767571]
- Apc acts causally upstream of or within positive regulation of microtubule polymerization [mutant phenotype: PMID 16525027]
- Apc acts causally upstream of or within negative regulation of epithelial cell proliferation involved in prostate gland development [mutant phenotype: PMID 17363566]
- Apc acts causally upstream of or within mitotic spindle assembly checkpoint signaling [sequence orthology: GO_REF:0000008]
- Apc acts causally upstream of or within positive regulation of protein catabolic process [mutant phenotype, sequence orthology: GO_REF:0000008, PMID 16478791]
- Apc acts causally upstream of or within canonical Wnt signaling pathway (part of positive regulation of apoptotic process) [genetic interaction: PMID 17377531]
- Apc acts causally upstream of or within negative regulation of MAPK cascade [genetic interaction, mutant phenotype: PMID 16478791]
- Apc acts causally upstream of or within regulation of osteoblast differentiation (occurs in femur) [mutant phenotype: PMID 15802266]
- Apc acts causally upstream of or within cell migration (occurs in intestine epithelium) [mutant phenotype: PMID 15198980]
- Apc acts causally upstream of or within chromosome organization (occurs in intestine) [genetic interaction, mutant phenotype: PMID 17200209]
- Apc acts causally upstream of or within positive regulation of cell migration [mutant phenotype, sequence orthology: GO_REF:0000008, PMID 17192415]
- Apc acts causally upstream of or within skin development (results in development of skin) [mutant phenotype: PMID 9453487]
- Apc acts causally upstream of or within proximal/distal pattern formation (occurs in embryo) [mutant phenotype: PMID 16887818]
- Apc acts causally upstream of or within negative regulation of microtubule depolymerization [mutant phenotype, sequence orthology: GO_REF:0000008, PMID 16525027]
- Apc acts causally upstream of or within positive regulation of pseudopodium assembly [sequence orthology: GO_REF:0000008]
- Apc acts causally upstream of or within canonical Wnt signaling pathway (occurs in epiblast) [mutant phenotype: PMID 16887818]
- Apc acts causally upstream of or within negative regulation of epithelial cell proliferation (occurs in intestine) [genetic interaction: PMID 10451698, PMID 9037065]
- Apc acts causally upstream of or within stem cell population maintenance (occurs in bone marrow; acts on population of hematopoietic stem cell) [mutant phenotype: PMID 18725524]
- Apc acts causally upstream of or within positive regulation of cell differentiation (occurs in ovary) [mutant phenotype: PMID 16709231]
- Apc acts causally upstream of or within thymus development (results in development of thymus) [mutant phenotype: PMID 16025118, PMID 17002498]
- Apc acts causally upstream of or within positive regulation of cell differentiation (occurs in intestine epithelium) [mutant phenotype: PMID 15198980]
- Apc acts causally upstream of or within negative regulation of epithelial cell proliferation (occurs in large intestine crypt of lieberkuhn) [mutant phenotype: PMID 9060821]
- Apc acts causally upstream of or within somatic stem cell population maintenance (occurs in intestine; acts on population of somatic stem cell) [genetic interaction, mutant phenotype: PMID 1541640]
- Apc acts causally upstream of or within cytoplasmic microtubule organization (occurs in dorsal root ganglion) [genetic interaction: PMID 18716223]
- Apc acts causally upstream of or within positive regulation of cell differentiation (occurs in lymphatic system) [mutant phenotype: PMID 16709231]
- Apc acts causally upstream of or within regulation of cell cycle (occurs in intestine) [mutant phenotype: PMID 8988060]
- Apc has protein binding; input Ctnnb1 [physical interaction: PMID 15327768]
- Apc has protein binding; input Eef1a1 [physical interaction: PMID 21689717]
- Apc has ubiquitin protein ligase binding [sequence orthology: PMID 18076571]
Other statements:
- Apc (located in axon (part of dorsal root ganglion; part of neuron)) [direct assay: PMID 15207235]
- Apc (located in axonal growth cone) [direct assay: PMID 18716223]
- Apc (located in cell projection (part of fibroblast)) [direct assay: PMID 16525027]
- Apc (located in cell projection membrane) [direct assay: PMID 16621792]
- Apc (located in cytoplasm) [direct assay: PMID 8670282]
- Apc (located in growth cone (part of neuron; part of dorsal root ganglion)) [direct assay: PMID 15207235]
- Apc (located in lateral plasma membrane) [sequence orthology: GO_REF:0000008]
- Apc (located in microtubule cytoskeleton (part of fibroblast)) [direct assay: PMID 16525027]
- Apc (located in microtubule cytoskeleton) [direct assay: PMID 16621792]
- Apc (located in nucleus) [direct assay: PMID 10346819]
- Apc (located in nucleus) [sequence orthology: GO_REF:0000008]
- Apc (located in perinuclear region of cytoplasm) [sequence orthology: PMID 18076571]